Automatic matches of the figure's words to Homo sapiens gene names (unchecked): BTG2, YY1, PCK1
Automatic matches of the figure's words to Mus musculus gene names (unchecked): Btg2, Yy1, Pck1

Caption: Proposed diagram for the regulation of hepatic gluconeogenesis by growth hormone. Growth hormone significantly increases hepatic gluconeogenesis via the upregulation of the BTG2–YY1 signaling pathway.
Paper: Growth hormone promotes hepatic gluconeogenesis by enhancing BTG2–YY1 signaling pathway. Jeong-Rang Jo, et al. Sci Rep. 2021;11:18999. PMC8460702, F5
Pathway figure: Growth hormone promotes hepatic gluconeogenesis by enhancing BTG2–YY1 signaling pathway
